Candidate Homo sapiens genes, from OCR of the figure and alias matching: HPGDS, CYP1A1, CYP1A2, PHB2, SIL1, PPIG, CYP17A1, CYP19A1, CYP20A1, CYP21A2, CYP24A1, CYP39A1, TBXAS1, CYP46A1, CYP51A1, CYP1B1, CYP11A1, CYP11B1, CYP11B2, CYP2A13, CYP2A6, CYP2A7, CYP2B6, CYP2C18, CYP2C19, CYP2C8, CYP2C9, CYP2D6, CYP2D7, CYP2E1, CYP2F1, CYP2J2, CYP2R1, CYP2S1, CYP2U1, CYP2W1, CYP26A1, CYP26B1, CYP26C1, CYP27A1, CYP27B1, CYP27C1, CYP3A4, CYP3A43, CYP3A5, CYP3A7, CYP4A11, CYP4A22, CYP4B1, CYP4F11, CYP4F12, CYP4F2, CYP4F22, CYP4F3, CYP4F8, CYP4V2, CYP4X1, CYP4Z1, CYP7A1, CYP7B1, CYP8B1, PTGIS, GLI3, PCBD1

Caption: Metabolic pathway of BaP benzo[a]pyrene (BaP), benzo[a]pyrene-7,8-dihydrodiol-9,10-epoxide (BPDE), glutathione S-transferases (GSTs), UDP-glucuronosyltransferases (UGTs), sulfotransferases (SULTs), prostaglandin H synthase (PHS)
Paper: Applications of CYP-450 expression for biomonitoring in environmental health. Ho-Sun Lee, et al. Environ Health Prev Med. 2008 Mar;13(2):84-93. PMC2698274, F3
Pathway figure: Metabolic pathway of BaP benzopyrene (BaP), benzopyrene-7,8-dihydrodiol-9,10-epoxide (BPDE), glutathione S-transferases (GSTs), UDP-glucuronosyltransferases (UGTs), sulfotransferases (SULTs), prostaglandin H synthase (PHS)
